Organism: Solanum bulbocastanum (Ornamental nightshade)

Sub-pathway: AMP from IMP
Step 1 of 2: Adenylosuccinate synthetase, chloroplastic, gene PURA, UniProt A9XLG1, EC 6.3.4.4
  IMP + L-aspartate + GTP = N(6)-(1,2-dicarboxyethyl)-AMP + GDP + phosphate + 2 H(+) [RHEA:15753]
  Cofactors: Mg(2+)
  Location: Plastid, chloroplast
  Function: Plays an important role in the de novo pathway and in the salvage pathway of purine nucleotide biosynthesis. Catalyzes the first committed step in the biosynthesis of AMP from IMP (By similarity).
  Evidence for the pathway: by sequence model

Pathway: AMP biosynthesis via de novo pathway (purine metabolism) in Solanum bulbocastanum (Ornamental nightshade).
